Organism: Homo sapiens

Regulation collected from pathway and interaction resources:
Transcription factors without a cited paper, each regulates transcription of [this gene product]: STAT1 [KEGG, PAZAR, DoRothEA confidence A]

Intercellular roles and location: intracellular

Target: ZNF680
Identifier: Q8NEM1
Protein name: Zinc finger protein 680